Organism: Plasmodium berghei (strain Anka)

Sub-pathway: L-ornithine and urea from L-arginine
Step 1 of 1: Arginase, gene ARG, UniProt A0A509AF89, EC 3.5.3.1
  L-arginine + H2O = urea + L-ornithine [RHEA:20569]
  Cofactors: Mn(2+)
  Evidence for the pathway: curator inference (PMID:19218089)

Pathway: urea cycle (nitrogen metabolism) in Plasmodium berghei (strain Anka).
